Mon1a (MGI:MGI:1920075)
Organism: Mus musculus
Type: Gene Ontology causal activity model

Annotated activities:
- Mon1a acts causally upstream of or within protein transport (occurs in macrophage) [mutant phenotype: PMID 17632513]
- Mon1a acts causally upstream of or within protein secretion (occurs in macrophage) [mutant phenotype: PMID 17632513]
- Mon1a acts causally upstream of or within intracellular iron ion homeostasis (occurs in macrophage) [mutant phenotype: PMID 17632513]